Characteristics of Plasmodium falciparum export proteins that remodel infected erythrocyte

Organism: Plasmodium falciparum 3D7
Source: Malaria Parasite Metabolic Pathways (MPMP)

Category: Cell-Cell Interactions > Cytoadherence; Physiology > Protein Export

Proteins in the map:
- PF3D7_0202000
- PF3D7_0500800
- PF3D7_0102200: ring-infected erythrocyte surface antigen
- PF3D7_0201900: erythrocyte membrane protein 3
- PF3D7_1149000
- PF3D7_1436300
- PF3D7_1116800
- PF3D7_0416800: small GTP-binding protein sar1
- PF3D7_0214100: protein transport protein SEC31
- PF3D7_0822600: protein transport protein SEC23
- PF3D7_0303000: N-ethylmaleimide-sensitive fusion protein
- PF3D7_1471100: exported protein 2
- PF3D7_1121600: parasitophorous vacuole membrane antigen QF 116 exported protein 1 circumsporozoite-related antigen
- PF3D7_1353200: membrane associated histidine-rich protein 2
- PF3D7_0501300
- PF3D7_0631400: Pfmc-2TM Maurer's cleft two transmembrane protein
- PF3D7_0202500: early transcribed membrane protein 2
- PF3D7_0423700: early transcribed membrane protein 4
- PF3D7_0935900: ring-exported protein 1
- PF3D7_0936000
- PF3D7_1121700: ABC transporter F family member 2 protein GCN20
- PF3D7_0424600: plasmodium exported protein (phistb)
- PF3D7_1039100
- PF3D7_0911300: cysteine repeat modular protein 1
- PF3D7_0718300: cysteine repeat modular protein 2
- PF3D7_1478600: EMP1-trafficking protein
- PF3D7_1016300: glycophorin binding protein
- PF3D7_0220100: DnaJ protein, putative
- PF3D7_0404600: conserved Plasmodium membrane protein, unknown function
- PF3D7_0730900: EMP1-trafficking protein
- PF3D7_1002100
- PF3D7_0801900
- PF3D7_1301400
- PF3D7_1401600: Plasmodium exported protein (PHISTb), unknown function; MEC domain-containing protein
- PF3D7_1038800: RESA-like protein with PHIST and DnaJ domains? MEC domain-containing protein
- PF3D7_0114000
- PF3D7_0220400
- PF3D7_0402100
- PF3D7_0631100: Plasmodium exported protein (PHISTb), unknown function
- PF3D7_0937000: Plasmodium exported protein (PHISTb), unknown function; MEC domain-containing protein
- PF3D7_0402000: Plasmodium exported protein (PHISTa), unknown function
- PF3D7_0406200: parasitophorous vacuole membrane protein s16; sexual stage-specific protein s16
- PF3D7_0424700: serine/threonine protein kinase, FIKK family
